A representation of the proposed mechanism of glycaemia‐enhanced vasoconstrictor signalling in vascular smooth muscle
Distinct and complementary roles for α and β isoenzymes of PKC in mediating vasoconstrictor responses to acutely elevated glucose. Robert Jackson, et al. Br J Pharmacol. 2016 Mar;173(5):870-887. PMC4761094, Figure 8

A representation of the proposed mechanism of glycaemia‐enhanced vasoconstrictor signalling in vascular smooth muscle. Activation of PKCα and PKCβ with increasing glucose has a cumulative inhibitory effect on the Kv current so enhancing vasoconstriction by depolarizing stimuli (such as 60K), or enhancing contraction to ATII, which activates an alternate PKC isoenzyme. ET1‐induced vasoconstriction is only potentiated by glucose concentrations up to 10 mM, due to it acting via a PKCα‐dependent pathway. The mechanism by which glucose activates PKC is currently unclear with ROS generation, de novo DAG synthesis, or a presently unidentified endothelial‐derived modulator being potential candidates.
